Operon: ibsC
Species: Escherichia coli K-12 MG1655
Database: RegulonDB 14.5
Location: 3056890-3056949, reverse strand
Promoter sequences: the transcription start is the capital letter

Genes in order:
1. ibsC (b4665): toxic peptide IbsC

Transcription units:
- ibsC, from promoter ibsCp (sigma70), start -60 from ibsC, sequence aaataaatcaaagtcagatcaatgcgttgtgtttatttaatggggatttacgatggcaggGcagcatggggctgtaacggt; repressed by SibC. Strong evidence, PMID 18710431.
